Pathway figure: Contrasting diets reveal metabolic plasticity in the tree-killing beetle, Anoplophora glabripennis (Cerambycidae: Lamiinae)
Paper: Contrasting diets reveal metabolic plasticity in the tree-killing beetle, Anoplophora glabripennis (Cerambycidae: Lamiinae). Charles J. Mason, et al. Sci Rep. 2016;6:33813. PMC5031968, F3

Caption: (A) Pentose phosphate pathway. The pentose phosphate pathway was induced in larvae feeding in sugar maple. Genes highlighted in blue were more highly induced in larvae feeding in sugar maple while genes highlighted in yellow were more highly induced in larvae feeding in artificial diet. (B) Expression patterns of glycoside hydrolases detected in larval midguts. Several genes with the ability to metabolize non-plant cell wall carbohydrates were induced in larvae fed in either sugar maple or artificial diet. Blue indicates high expression levels and yellow indicates low expression levels. (C) Expression patterns of other digestive related genes detected in larval midguts. Aldo-keto reductases, GMC oxidoreductases, and heme peroxidases, have been previously hypothesized to be involved in woody tissue degradation in wood-feeding insects. Blue indicates high expression levels; yellow indicates low expression levels.
